Cyanoglycoside
KEGG compound C05713
Also called: Cyanoglucoside

Properties:
* Formula: C8H11NO6R2

Reactions:
* UDP-glucose + Cyanohydrin <=> Cyanoglycoside + UDP (R04948, EC 2.4.1.178, 2.4.1.63)
* Cyanoglycoside + H2O <=> Cyanohydrin + D-Glucose (R04949, EC 3.2.1.21)

Comment:
* Generic compound in reaction hierarchy

Cross-references:
* PubChem: 8020
* ChEBI: 3980
